Candidate Homo sapiens genes, from OCR of the figure and alias matching: ATP2B3, LHCGR, SLC30A1, ATP1A1, MC2R, GNA11, GNAQ, CA1, CAT, CADM1, CYP11B2, CYP11B1, AQP2

Caption: The left panel illustrates an adrenal gland with different types of aldosterone-producing lesions. The upper right panel shows the various genetic causes and molecular mechanisms by which aldosterone is overproduced. Mutations in genes coding for different ion channels and pumps lead to cell membrane depolarization and/or increase in intercellular calcium, which activates the biosynthetic pathway leading to increased aldosterone production. The lower right panel illustrates how binding of aldosterone to the mineralocorticoid receptor leads to retention of NaCl and water leading to arterial hypertension. High levels of aldosterone, suppresses renin, and angiotensin II levels. ACC, adrenocortical carcinoma; ACTH, adrenocorticotropic hormone; Ang II, angiotensin II; APA, aldosterone-producing adenoma; AT1R, angiotensin II receptor type 1; cAMP, cyclic adenosine mono phosphate; CYP11B1, cytochrome P450 family 11 subfamily B member 1 (encoding 11-beta-hydroxylase; CYP11B2, cytochrome P450 family 11 subfamily B member 2 (encoding aldosterone synthase); IP3, inositol 3-phosphate; LHCGR, luteinizing hormone/choriogonadotropin receptor; PKA, protein kinase A
Paper: EndoCompass Project: Research Roadmap for Adrenal and Cardiovascular Endocrinology. Eystein S. Husebye, et al. Horm Res Paediatr. 2025 Nov 27;98(Suppl 2). PMC12698127, F3
Pathway figure: Left panel illustrates an adrenal gland with different types of aldosterone-producing lesions
